A biochemical reaction

## Equation
cis-1,2-Dihydroxy-1,2-dihydro-7-hydroxymethylnaphthalene + NAD+ <=> 1,2-Dihydroxy-7-hydroxymethylnaphthalene + NADH + H+

## Compounds
NAD+ (C00003, C21H28N7O14P2)
NADH (C00004, C21H29N7O14P2)
H+ (C00080, H)
cis-1,2-Dihydroxy-1,2-dihydro-7-hydroxymethylnaphthalene (C14104, C11H12O3)
1,2-Dihydroxy-7-hydroxymethylnaphthalene (C14105, C11H10O3)

## Substrate-product pairs
NAD+ / NADH (RC00001)
cis-1,2-Dihydroxy-1,2-dihydro-7-hydroxymethylnaphthalene / 1,2-Dihydroxy-7-hydroxymethylnaphthalene (RC00891)

## Pathways
Naphthalene degradation (map00626)
Microbial metabolism in diverse environments (map01120)

The reaction described above: cis-1,2-dihydronaphthalene-1,2-diol:NAD+ 1,2-oxidoreductase
KEGG reaction R06931

## Enzymes
cis-1,2-dihydro-1,2-dihydroxynaphthalene dehydrogenase (EC 1.3.1.29)

## Orthologs
cis-1,2-dihydro-1,2-dihydroxynaphthalene/dibenzothiophene dihydrodiol dehydrogenase (nahB, doxE, K14582)
